Organism: Lactococcus lactis subsp. cremoris (strain MG1363)

Sub-pathway: XMP from xanthine
Step 1 of 1: Xanthine phosphoribosyltransferase, gene xpt (llmg_1346), UniProt A2RKX0, EC 2.4.2.22
  XMP + diphosphate = xanthine + 5-phospho-alpha-D-ribose 1-diphosphate [RHEA:10800]
  Location: Cytoplasm
  Function: Converts the preformed base xanthine, a product of nucleic acid breakdown, to xanthosine 5'-monophosphate (XMP), so it can be reused for RNA or DNA synthesis.
  Evidence for the pathway: by sequence model

Pathway: XMP biosynthesis via salvage pathway (purine metabolism) in Lactococcus lactis subsp. cremoris (strain MG1363).
